Taurine biosynthesis (via L-cysteine or cysteamine) (Dmel)
GO-CAM causal activity model. Organism: Drosophila melanogaster.
Gene products: Adc, Ado, Cdo, Fmo1, Fmo2

Activities:
1. cysteine dioxygenase activity, enabled by Cdo [sequence similarity: GO_REF:0000024]
   L-cysteine zwitterion => 3-sulfino-L-alanine(1-) [GO_REF:0000024]
   occurs in: cytosol [GO_REF:0000024]
   part of: taurine biosynthetic process [GO_REF:0000024]

2. sulfinoalanine decarboxylase activity, enabled by Adc [direct assay: PMID 22685715]
   3-sulfino-L-alanine(1-) => hypotaurine zwitterion
   occurs in: cytoplasm [GO_REF:0000033]
   part of: taurine biosynthetic process [GO_REF:0000024]

3. cysteamine dioxygenase activity, enabled by Ado [sequence similarity: GO_REF:0000024]
   cysteaminium => hypotaurine zwitterion [GO_REF:0000024]
   occurs in: cytosol [GO_REF:0000024]
   part of: taurine biosynthetic process [GO_REF:0000024]

4. hypotaurine monooxygenase activity, enabled by Fmo2 [sequence similarity: GO_REF:0000024]
   hypotaurine zwitterion => taurine zwitterion [GO_REF:0000024]
   occurs in: cytosol [PMID 15352153]
   part of: taurine biosynthetic process [GO_REF:0000024]

5. hypotaurine monooxygenase activity, enabled by Fmo1 [sequence similarity: GO_REF:0000024]
   hypotaurine zwitterion => taurine zwitterion [GO_REF:0000024]
   occurs in: cytosol [PMID 15352153]
   part of: taurine biosynthetic process [GO_REF:0000024]